Proposed mechanism for the bis-cyclization and X-ray structure of Beta-lactone 23a
Concise Total Synthesis of (±)-Salinosporamide A, (±)-Cinnabaramide A, and Derivatives via a Bis-Cyclization Process: Implications for a Biosynthetic Pathway?. Gil Ma, et al. Org Lett. ;9(11):2143-2146. PMC2518687, S1

Proposed mechanism for the bis-cyclization and X-ray structure of β-lactone 23a
